2-octadecanoyl-sn-glycerol 3-phosphate (cpd15358) in ModelSEED biochemistry

formula C21H42O7P, charge -1, mass 437.0

BiGG 2odecg3p

Formed in:
- 2-octadecanoyl-sn-glycerol 3-phosphate [outside] <=> 2-octadecanoyl-sn-glycerol 3-phosphate [inside] (rxn07937)
- H2O + 1,2-dioctadecanoyl-sn-glycerol 3-phosphate <=> H+ + ocdca + 2-octadecanoyl-sn-glycerol 3-phosphate (rxn09128, EC 3.1.1.32)
Consumed in:
- H2O + 2-octadecanoyl-sn-glycerol 3-phosphate <=> 2 H+ + Glycerol-3-phosphate + ocdca (rxn08822, EC 3.1.1.5)